Curated chemical-gene interactions, Comparative Toxicogenomics Database
Organism: organism not stated

Interactions in context:
- the compound binds to and results in increased activity of ADORA2A protein (PMID 12427424)

Compound: ATL 146e (MeSH C431129)
